CCDC134 (coiled-coil domain containing 134)
Signalling relations curated in SPIKE. Organism: Homo sapiens.

- Interacts with: UBQLN4 (Y2H) [PMID 16713569]